Caption: Proposed photodegradation pathway of FF based on mass spectrometry analysisThe structures were predicted using the CFM-ID web tool.50
Paper: Metal-ion mediated photolytic regulation of diphenylalanine stability: Implications for prebiotic chemical evolution. Wei Tang, et al. iScience. 2026 Jan 16;29(1). PMC12796767, F5
Pathway figure: Proposed photodegradation pathway of FF based on mass spectrometry analysisThe structures were predicted using the CFM-ID web tool
